Signalling family: OX40 signalling
Organism: Mus musculus
Source: CellChatDB v2

Ligand -> receptor pairs (+ joins subunits):
1. Tnfsf4 -> Tnfrsf4 (secreted signaling; KEGG: mmu04060)

Ligand-side genes: Tnfsf4 (Tumor necrosis factor ligand superfamily member 4)
Receptor genes: Tnfrsf4 (Tumor necrosis factor receptor superfamily member 4)